Organism: Pseudomonas aeruginosa PAO1
Source: PAMDB

Proteins
Glutamate--cysteine ligase (gshA, PA5203); Glutathione synthetase (gshB, PA0407); Gamma-glutamyltranspeptidase (ggt, PA1338); probable gamma-glutamyltranspeptidase precursor (PA0361); probable gamma-glutamyltranspeptidase (PA0164)

Metabolites
5-oxoproline; H2O; L-cysteinyl-glycine; glycine; glutathione; ATP; L-cysteine; L-glutamate; H+; L-gamma-glutamylcysteine; phosphate; ADP

Pathway: γ-glutamyl cycle (PWY-4041)